trehalose biosynthesis II

Organisms with evidence: Mycobacterium tuberculosis H37Rv, Mycolicibacterium smegmatis, Saccharomyces cerevisiae, Escherichia coli str. K-12 substr. MG1655
Source: MetaCyc

Reaction steps:
1. ADP-α-D-glucose + D-glucopyranose 6-phosphate => α,α-trehalose 6-phosphate + ADP + H+ (EC 2.4.1.347; RXN-761)
   enzyme: alpha, alpha-trehalose-phosphate synthase [ADP-forming] [Mycobacterium tuberculosis], encoded by otsA (Rv3490); activated by Mg2+; located in cytosol, inner membrane (sensu Actinobacteria), cell wall (sensu Actinobacteria)
   enzyme: ADP-glucose:D-glucose-6-phosphate 1-α-D-glucosyltransferase, gene not recorded (protein trehalose-6-phosphate synthase monomer)
   enzyme: ADP-glucose trehalose-6-phosphate synthase, gene not recorded (protein α,α-trehalose-phosphate synthase (ADP-forming)); activated by Mg2+ (allosteric); inhibited by phosphate (competitive)
   enzyme: alpha, alpha-trehalose-phosphate synthase [ADP-forming] [Mycobacterium smegmatis], encoded by otsA; located in cytosol
2. α,α-trehalose 6-phosphate + H2O => α,α-trehalose + phosphate (EC 3.1.3.12; TREHALOSEPHOSPHA-RXN)
   enzyme: trehalose-6-phosphate phosphatase [Saccharomyces cerevisiae], encoded by TPS3 (YMR261C) + TSL1 (YML100W) + TPS2 (YDR074W) + TPS1 (YBR126C)
   enzyme: trehalose-6-phosphate phosphatase, gene not recorded
   enzyme: trehalose-6-phosphate phosphatase [Mycobacterium smegmatis], encoded by otsB (A0R529); activated by Mg2+ (allosteric); inhibited by diumycin, citrate (competitive), moenomycin; located in cytosol
   enzyme: trehalose-6-phosphate phosphatase [Escherichia coli], encoded by otsB (b1897); cofactors: Mg2+; located in cytosol
   enzyme: trehalose-6-phosphate phosphatase, gene not recorded (protein trehalose phosphatase); cofactors: Mg2+; inhibited by D-glucopyranose 6-phosphate (competitive), phosphate (competitive)
   enzyme: trehalose-6-phosphate phosphatase [Saccharomyces cerevisiae], encoded by TPS2 (YDR074W); cofactors: Mg2+; inhibited by β-D-fructofuranose 6-phosphate, fluoride, EDTA

Genes (6): otsA, TPS3, TSL1, TPS2, TPS1, otsB

Identifier: PWY-881
Synonyms: trehalose biosynthesis 2
Pathway class: Trehalose Biosynthesis
Expected taxonomic range: Fungi; Actinobacteria
Key reactions: alpha, alpha-trehalose-phosphate synthase [ADP-forming]
